# (GlcN)1 (Ino(acyl)-P)1 (Man)3 (EtN)1 (P)1
KEGG glycan G00149

Properties
  Composition: (GlcN)1 (Ino(acyl)-P)1 (Man)3 (EtN)1 (P)1

Pathways
  Glycosylphosphatidylinositol (GPI)-anchor biosynthesis (map00563)
  Metabolic pathways (map01100)

Modules
  GPI-anchor biosynthesis, core oligosaccharide (M00065)

Cross-references
  GlyTouCan: G92405XV
  JCGGDB: JCGG-STR007924
